A biochemical reaction

[Equation]
Geranylgeranyl diphosphate <=> Cattleyene + Diphosphate

[Compounds]
  Diphosphate (C00013, H4P2O7)
  Geranylgeranyl diphosphate (C00353, C20H36O7P2)
  Cattleyene (C22901)

Name of this reaction: geranylgeranyl-diphosphate diphosphate-lyase (cyclizing, cattleyene-formimg)
KEGG reaction R13300

[Enzymes]
  cattleyene synthase (EC 4.2.3.225)
